F11r (F11 receptor)
Mus musculus, PhosphoSitePlus regulatory sites

Protein type: Cell adhesion; Membrane protein, integral
UniProt: O88792

Modified sites with a known effect (2):
- Y281 phosphorylation: APGKKVIySQPSTRS | function: enzymatic activity, inhibited | process: carcinogenesis, altered; cell motility, inhibited | note: inhibits Src activity | PMID 36185363
- S285 phosphorylation: KVIYSQPsTRSEGEF | function: activity, induced; protein stabilization; intracellular localization | process: cytoskeletal reorganization | note: required for formation of functional tight junctions;  Induce Trans-epithelial electrical resistance (TER) increase and regulates biliary epithelial barrier function | PMID 22371556; 28062807; 30723104
